EC 1.14.11.15: gibberellin 3beta-dioxygenase (BRENDA) (part 1 of 2)
Reaction: gibberellin 20 + 2-oxoglutarate + O2 = gibberellin 1 + succinate + CO2
Class: Oxidoreductases > Acting on paired donors, with incorporation or reduction of molecular oxygen > With 2-oxoglutarate as one donor, and incorporation of one atom of oxygen into each donor
Synonyms: (giberrellin-20),2-oxoglutarate: oxygen oxidoreductase (3beta-hydroxylating), AtGA3ox1, CYP115, DWARF1 D1 protein, DWF1, GA 3-oxidase, GA 3-oxidase 2, GA 3beta-hydroxylase, GA 3ox, GA3 oxidase, GA3 oxidase 1, GA3-oxidase, GA3ox, GA3ox1, GA3OX4, gibberellin 3 oxidase, gibberellin 3 oxidase 1, gibberellin 3-beta-dioxygenase 1, gibberellin 3-beta-dioxygenase 2-1, gibberellin 3-beta-dioxygenase 2-2, gibberellin 3-beta-dioxygenase 2-3, gibberellin 3-oxidase, gibberellin 3-oxidase 2, gibberellin 3beta dioxygenase, gibberellin 3beta-hydroxylase, oxygenase, gibberellin 3beta-di-, TfGA3ox1, ZmGA3ox2
KEGG pathways: Biosynthesis of secondary metabolites; Diterpenoid biosynthesis
MetaCyc pathways: gibberellin biosynthesis I (non C-3, non C-13 hydroxylation); gibberellin biosynthesis II (early C-3 hydroxylation); gibberellin biosynthesis III (early C-13 hydroxylation); gibberellin biosynthesis V

Saito, T.; Kwak, S.S.; Kamiya, Y.; Yamane, H.; Sakurai, A.; Murofushi, N.; Takahashi, N. Effects of deoxygibberellin C (DGC) and 16-deoxo-DGC on gibberellin 3beta-hydroxylase (1991), Plant Cell Physiol., 32, 239-245.
Organisms: Cucurbita maxima, Phaseolus vulgaris
Substrates and products: gibberellin a20 + 2-oxoglutarate + O2 -> gibberellin a1 + succinate + CO2 [Phaseolus vulgaris, Cucurbita maxima]; gibberellin a9 + 2-oxoglutarate + O2 -> gibberellin a4 + succinate + CO2 [Phaseolus vulgaris, Cucurbita maxima]
Inhibitors (-): 16-Deoxo-deoxygibberellin C (slightly) [Cucurbita maxima]; 16-Deoxo-deoxygibberellin C [Phaseolus vulgaris]; deoxygibberellin C [Cucurbita maxima, Phaseolus vulgaris]
Source tissue: seed (immature) [Phaseolus vulgaris, Cucurbita maxima]

Kwak, S.S.; Kamiya, Y.; Sakurai, A.; Takahashi, N.; Graebe, J. Partial purification and characterization of gibberellin 3beta-hydroxylase from immature seeds of Phaseolus vulgaris (1988), Plant Cell Physiol., 29, 935-943.
Organisms: Phaseolus vulgaris
Substrates and products: gibberellin a20 + 2-oxoglutarate + O2 -> gibberellin a1 + succinate + CO2; gibberellin a9 + 2-oxoglutarate + O2 -> gibberellin a4 + succinate + CO2
Cofactors: ascorbate (5 mM, 10fold stimulation)
Metals and ions: Fe2+ (activates, at least 0.2 mM for full activation); Fe3+ (activation in the presence of ascorbate)
Activators (+): bovine serum albumin (2 mg/ml, 30% activation of purified enzyme, stimulation by bovine serum albumin and catalase is additive and less pronounced in crude cell extract); catalase (0.5 mg/ml, 30% activation of purified enzyme, stimulation by catalase and bovine serum albumin is additive and less pronounced in crude cell extract)
Inhibitors (-): 2,2'-bipyridyl; Cd2+ (0.5 mM, strong); Co2+ (0.5 mM, strong); Cu2+ (0.5 mM, strong); gibberellin a15 (inhibits 3beta-hydroxylation of gibberellin a20); gibberellin a20; gibberellin a44 (inhibits 3beta-hydroxylation of gibberellin a20); gibberellin a5 (inhibits 3beta-hydroxylation of gibberellin a20); gibberellin a9 (inhibits 3beta-hydroxylation of gibberellin a20); Hg2+ (0.5 mM, strong); Mn2+ (0.5 mM, strong); Ni2+ (0.5 mM, strong); Zn2+ (0.5 mM, strong)
KM: 0.00029 mM for gibberellin a20; 0.00033 mM for gibberellin a9; 0.25 mM for 2-oxoglutarate (with gibberellin a20 as cosubstrate)
Source tissue: seed (immature)
Subunits: monomer (1 * 42000, SDS-PAGE)
Molecular weight: 42000 Da (gel filtration)
pH optimum: 7.7
pH range: 7-9 (about half-maximal activity at pH 7.0 and pH 9.0)
Purification: partial

Saito, T.; Kamiya, Y.; Yamane, H.; Sakurai, A.; Murofushi, N.; Takahashi, N. Effects of 3-Methylgibberellin Analogs on Gibberellin 3?-Hydroxylases and Plant Growth. (1992), Biosci. Biotechnol. Biochem., 56, 1046-1052.
Organisms: Cucurbita maxima, Phaseolus vulgaris
Natural substrates and products: gibberellin a20 + 2-oxoglutarate + O2 -> gibberellin a1 + succinate + CO2 (enzyme catalyzes final step to biological active gibberellins) [Phaseolus vulgaris, Cucurbita maxima]
Substrates and products: gibberellin a20 + 2-oxoglutarate + O2 -> gibberellin a1 + succinate + CO2 [Phaseolus vulgaris, Cucurbita maxima]; gibberellin a9 + 2-oxoglutarate + O2 -> gibberellin a4 + succinate + CO2 [Phaseolus vulgaris, Cucurbita maxima]
Inhibitors (-): 16-deoxo-2,3-di-dehydro-3-methyl-deoxygibberellin C [Phaseolus vulgaris]; 2,3-didehydro-3-methyl-deoxygibberellin C [Phaseolus vulgaris]; 2,3-didehydro-3-methyl-gibberellin a9 [Cucurbita maxima, Phaseolus vulgaris]; 2,3-dimethyl-gibberellin a5 [Phaseolus vulgaris]; 3-methyl-gibberellin a5 [Cucurbita maxima]
Localisation: cytoplasm [Phaseolus vulgaris, Cucurbita maxima]
Source tissue: seed (immature) [Phaseolus vulgaris, Cucurbita maxima]

Ait-Ali, T.; Frances, S.; Weller, J.L.; Reid, J.B.; Kendrick, R.E.; Kamiya, Y. Regulation of gibberellin 20-oxidase and gibberellin 3beta-hydroxylase transcript accumulation during de-etiolation of pea seedlings (1999), Plant Physiol., 121, 783-791.
Organisms: Pisum sativum
Natural substrates and products: gibberellin a20 + 2-oxoglutarate + O2 -> gibberellin a1 + succinate + CO2
Source tissue: seedling (mRNA accumulation is higher in etiolated seedlings than in light-grown seedlings)

Yamaguchi, S.; Smith, M.W.; Brown, R.G.S.; Kamiya, Y.; Sun, T.P. Phytochrome regulation and differential expression of gibberellin 3beta-hydroxylase genes in germinating Arabidopsis seeds (1998), Plant Cell, 10, 2115-2126.
Organisms: Arabidopsis thaliana
Protein: GA3OX2 (Q9ZT84)
Natural substrates and products: gibberellin a20 + 2-oxoglutarate + O2 -> gibberellin a1 + succinate + CO2
Source tissue: seed (expressed predominantly during seed germination)

Lange, T.; Schweimer, A.; Ward, D.A.; Hedden, P.; Graebe, J.E. Separation and characterization of three 2-oxoglutarate-dependent dioxygenases from Cucurbita maxima L. endosperm involved in gibberellin biosynthesis (1994), Planta, 195, 98-107.
Organisms: Cucurbita maxima
Natural substrates and products: gibberellin a20 + 2-oxoglutarate + O2 -> gibberellin a1 + succinate + CO2 (involved in biosynthesis of gibberellin)
Substrates and products: gibberellin a15 + 2-oxoglutarate + O2 -> gibberellin a37 + succinate + CO2; gibberellin a20 + 2-oxoglutarate + O2 -> gibberellin a1 + succinate + CO2
Metals and ions: Fe2+ (stimulates. Stimulation is negated when added together with DTT. If Fe2+ is omitted, the activities are reduced by 25% compared with the maximal value reached at 0.008-0.03 mM FeSO4)
Activators (+): ascorbate (1 mM and more, 1.7fold stimulation); DTT (stimulates. Stimulation is negated when added together with DTT)
KM: 0.0087 mM for gibberellin a15
Specific activity: 0.065 µmol/min/mg
Source tissue: endosperm; seed (endosperm)
Subunits: x * 40000-50000, SDS-PAGE
Molecular weight: 58000 Da (gel filtration)
Purification: partial

Itoh, H.; Ueguchi-Tanaka, M.; Sentoku, N.; Kitano, H.; Matsuoka, M.; Kobayashi, M. Cloning and functional analysis of two gibberellin 3beta-hydroxylase genes that are differently expressed during the growth of rice (2001), Proc. Natl. Acad. Sci. USA, 98, 8909-8914.
Organisms: Oryza sativa
Substrates and products: gibberellin a20 + 2-oxoglutarate + O2 -> gibberellin a1 + succinate + CO2; gibberellin a44 + 2-oxoglutarate + O2 -> gibberellin a38 + succinate + CO2; gibberellin a5 + 2-oxoglutarate + O2 -> gibberellin a3 + succinate + CO2; gibberellin a9 + 2-oxoglutarate + O2 -> gibberellin a4 + succinate + CO2
Cloning: two gibberellin 3beta-hydroxylase genes, OsGA3ox1 and OsGA3ox2, expression in Escherichia coli

King, R.W.; Junttila, O.; Mander, L.N.; Beck, E.J. Gibberellin structure and function: Biological activity and competitive inhibition of gibberellin 2- and 3-oxidases (2004), Physiol. Plant., 120, 287-297.
Organisms: Pisum sativum
Natural substrates and products: gibberellin a20 + 2-oxoglutarate + O2 -> gibberellin a1 + succinate + CO2 (enzyme is involved in gibberelin biosynthesis)
Substrates and products: gibberellin a20 + 2-oxoglutarate + O2 -> gibberellin a1 + succinate + CO2
Inhibitors (-): 13-O-acetyl-16,17-dihydrogibberellin A5 (competitive, 50% inhibition of activity with gibberellin A20: 0.008 mM); 13-O-acetylgibberellin A5 (competitive, 50% inhibition of activity with gibberellin A20: 0.004 mM); 16,17-dihydrogibberellin A20 (competitive, 50% inhibition of activity with gibberellin A20: 0.05 mM); 16,17-dihydrogibberellin A5 (competitive, 50% inhibition of activity with gibberellin A20: 0.192 mM); 17-ethyl-16,17-dihydrogibberellin A5 (competitive, 50% inhibition of activity with gibberellin A20: 0.009 mM); 17-methyl-16,17-dihydrogibberellin A5 (competitive, 50% inhibition of activity with gibberellin A20: 0.002 mM); 17-n-propyl-16,17-dihydrogibberellin A5 (competitive, 50% inhibition of activity with gibberellin A20: 0.007 mM); gibberellin a20 (competitive, 50% inhibition of activity with gibberellin A20: 0.02 mM); gibberellin a5 (competitive, 50% inhibition of activity with gibberellin A20: 0.062 mM); trinexapac ethyl (competitive, 50% inhibition of activity with gibberellin A20: 0.3 mM)
Names used: gibberellin 3-oxidase

Ozga, J.A.; Yu, J.; Reinecke, D.M. Pollination-, development-, and auxin-specific regulation of gibberellin 3beta-hydroxylase gene expression in pea fruit and seeds (2003), Plant Physiol., 131, 1137-1146.
Organisms: Pisum sativum
Natural substrates and products: gibberellin a20 + 2-oxoglutarate + O2 -> gibberellin a1 + succinate + CO2
Source tissue: fruit; pericarp (mRNA level is minimally detectable in prepolinated pericarp, increases dramatically after polination, then decreases by by 1 day after anthesis. Expression is hormonally regulated); pericarp (mRNA levels gradually increases from day 2 to 3 after anthesis when seeds are present. When seeds are removed the pericarp transcript level dramatically declines); plant ovule (mRNA level is minimally detectable in prepolinated ovule, increases dramatically after polination, then decreases by by 1 day after anthesis); seed (mRNA level increases at day 4 after anthesis and again 8 to 12 days after anthesis, when seed development is rapid)

Zhou, R.; Yu, M.; Pharis, R.P. 16,17-dihydro gibberellin A5 competitively inhibits a recombinant Arabidopsis GA 3beta-hydroxylase encoded by the GA4 gene (2004), Plant Physiol., 135, 1000-1007.
Organisms: Arabidopsis sp.
Substrates and products: gibberellin a20 + 2-oxoglutarate + O2 -> gibberellin a1 + succinate + CO2 (GST-fusion protein); gibberellin A5 + 2-oxoglutarate + O2 -> gibberellin A6 + succinate + CO2; gibberellin a9 + 2-oxoglutarate + O2 -> gibberellin a4 + succinate + CO2
Inhibitors (-): endo-16,17-dihydro gibberellin A5 (competitive inhibitor of 3beta-hydroxylation of gibberellin A20); exo-16,17-dihydro gibberellin A20 (competitive inhibitor of 3beta-hydroxylation of gibberellin A20); exo-16,17-dihydro gibberellin A5 (competitive inhibitor of 3beta-hydroxylation of gibberellin A20)
KM: 0.00125 mM for gibberellin a9; 0.01 mM for gibberellin a20
pH optimum: 7.5
pH range: 6-9 (activity is reduced appreciably below pH 6 and above pH 9)
Cloning: expression as a GST-fusion protein in Escherichia coli

Israelsson, M.; Mellerowicz, E.; Chono, M.; Gullberg, J.; Moritz, T. Cloning and overproduction of gibberellin 3-oxidase in hybrid aspen trees. Effects on gibberellin homeostasis and development (2004), Plant Physiol., 135, 221-230.
Organisms: Populus tremula x Populus tremuloides
Natural substrates and products: gibberellin a20 + 2-oxoglutarate + O2 -> gibberellin a1 + succinate + CO2 (20-oxidation is the limiting step, rather than 3beta-hydroxylation, in the formation of gibberelin A1 in elongating shoots of hybrid aspen); gibberellin a9 + 2-oxoglutarate + O2 -> gibberellin a4 + succinate + CO2 (20-oxidation is the limiting step, rather than 3beta-hydroxylation, in the formation of gibberelin A4 in elongating shoots of hybrid aspen)
Source tissue: shoot
Cloning: expression in Escherichia coli
Names used: GA 3-oxidase; GA3ox

Lester, D.R.; Phillips, A.; Hedden, P.; Andersson, I. Purification and kinetic studies of recombinant gibberellin dioxygenases (2005), BMC Plant Biol., 5, 19.
Organisms: Arabidopsis thaliana
Protein: GA3OX4 (Q9C971)
Substrates and products: gibberellin a20 + 2-oxoglutarate + O2 -> gibberellin a1 + succinate + CO2
Inhibitors (-): Triton X-100
KM: 0.00082 mM for gibberellin a20 (in 100 mM Tris-HCl pH 7.9 containing 4 mM ascorbate, 4 mM DTT, 4 mM 2-oxoglutarate, 0.5 mM FeSO4, 2 mg/ml bovine serum albumin and 1 mg/ml catalase)
Specific activity: 0.0216 µmol/min/mg (wild type enzyme from soluble cell fraction, in 100 mM Tris-HCl pH 7.9 containing 4 mM ascorbate, 4 mM DTT, 4 mM 2-oxoglutarate, 0.5 mM FeSO4, 2 mg/ml bovine serum albumin and 1 mg/ml catalase); 0.259 µmol/min/mg (wild type enzyme after 12fold purification, in 100 mM Tris-HCl pH 7.9 containing 4 mM ascorbate, 4 mM DTT, 4 mM 2-oxoglutarate, 0.5 mM FeSO4, 2 mg/ml bovine serum albumin and 1 mg/ml catalase)
Molecular weight: 39100 Da (gel filtration)
pH stability: 6.3 (80% activity in phosphate buffer at pH 6.3)
Cloning: expressed in Escherichia coli
Purification: immobilised metal affinity chromatography and Superdex 200 gel filtration
Names used: GA 3-oxidase; GA3OX4

Suzuki, H.; Ishiyama, K.; Kobayashi, M.; Ogawa, T. Specific expression of the gibberellin 3beta-hydroxylase gene, HvGA3ox2, in the epithelium is important for Amy1 expression in germinating barley seeds (2005), Plant Biotechnol., 22, 195-200.
Organisms: Hordeum vulgare
Protein: cultivar Harrington
Substrates and products: gibberellin a20 + 2-oxoglutarate + O2 -> gibberellin a1 + succinate + CO2; gibberellin a9 + 2-oxoglutarate + O2 -> gibberellin a4 + succinate + CO2
Inhibitors (-): no inhibition by uniconazole
Source tissue: epithelium; seed
Cloning: expressed in Escherichia coli
Names used: GA 3beta-hydroxylase; GA3ox; gibberellin 3beta-hydroxylase

Solfanelli, C.; Ceron, F.; Paolicchi, F.; Giorgetti, L.; Geri, C.; Ceccarelli, N.; Kamiya, Y.; Picciarelli, P. Expression of two genes encoding gibberellin 2- and 3-oxidases in developing seeds of Phaseolus coccineus (2005), Plant Cell Physiol., 46, 1116-1124.
Organisms: Phaseolus coccineus
Substrates and products: gibberellin a20 + 2-oxoglutarate + O2 -> gibberellin a1 + succinate + CO2; gibberellin a9 + 2-oxoglutarate + O2 -> gibberellin a4 + succinate + CO2; no conversion of gibberellin a1 to gibberellin a8
Source tissue: cotyledon; seed
Cloning: expressed in Escherichia coli
Names used: GA 3-oxidase; gibberellin 3-oxidase

Mitchum, M.G.; Yamaguchi, S.; Hanada, A.; Kuwahara, A.; Yoshioka, Y.; Kato, T.; Tabata, S.; Kamiya, Y.; Sun, T.P. Distinct and overlapping roles of two gibberellin 3-oxidases in Arabidopsis development (2006), Plant J., 45, 804-818.
Organisms: Arabidopsis thaliana
Substrates and products: gibberellin a20 + 2-oxoglutarate + O2 -> gibberellin a1 + succinate + CO2; gibberellin a9 + 2-oxoglutarate + O2 -> gibberellin a4 + succinate + CO2
Source tissue: embryo; seedling
Names used: GA 3-oxidase; GA3ox; gibberellin 3-oxidase

Benschop, J.J.; Bou, J.; Peeters, A.J.; Wagemaker, N.; Guehl, K.; Ward, D.; Hedden, P.; Moritz, T.; Voesenek, L.A. Long-term submergence-induced elongation in Rumex palustris requires abscisic acid-dependent biosynthesis of gibberellin1 (2006), Plant Physiol., 141, 1644-1652.
Organisms: Rumex palustris
Substrates and products: gibberellin a9 + 2-oxoglutarate + O2 -> gibberellin a4 + succinate + CO2
Source tissue: leaf; petiole
Purification: C18-reverse HPLC column chromatography
Names used: GA3-oxidase

Appleford, N.E.; Evans, D.J.; Lenton, J.R.; Gaskin, P.; Croker, S.J.; Devos, K.M.; Phillips, A.L.; Hedden, P. Function and transcript analysis of gibberellin-biosynthetic enzymes in wheat (2006), Planta, 223, 568-582.
Organisms: Triticum aestivum
Protein: GA3ox2-3 (Q3I409), GA3ox2-2 (Q3I410), GA3ox2-1 (Q3I411) (GA3ox2-3 (Q3I409): gibberellin 3-beta-dioxygenase 2-3; GA3ox2-2 (Q3I410): gibberellin 3-beta-dioxygenase 2-2; GA3ox2-1 (Q3I411): gibberellin 3-beta-dioxygenase 2-1)
Substrates and products: gibberellin a20 + 2-oxoglutarate + O2 -> gibberellin a1 + succinate + CO2; gibberellin a9 + 2-oxoglutarate + O2 -> gibberellin a4 + succinate + CO2
KM: 0.001 mM for gibberellin a9 (in 100 mM Tris-HCl at pH 7.5); 0.002024 mM for gibberellin a20 (in 100 mM Tris-HCl at pH 7.5)
Source tissue: embryo; stem (in internodes, as well as nodes and the ear of the elongating stem)
Cloning: expressed in Escherichia coli strain BL21
Purification: high performance liquid chromatography
Names used: GA 3-oxidase 2; gibberellin 3-beta-dioxygenase 2-1; gibberellin 3-beta-dioxygenase 2-2; gibberellin 3-beta-dioxygenase 2-3; gibberellin 3-oxidase 2

Hirano, K.; Nakajima, M.; Asano, K.; Nishiyama, T.; Sakakibara, H.; Kojima, M.; Katoh, E.; Xiang, H.; Tanahashi, T.; Hasebe, M.; Banks, J.A.; Ashikari, M.; Kitano, H.; Ueguchi-Tanaka, M.; Matsuoka, M. The GID1-mediated gibberellin perception mechanism is conserved in the lycophyte Selaginella moellendorffii but not in the bryophyte Physcomitrella patens (2007), Plant Cell, 19, 3058-3079.
Organisms: Selaginella moellendorffii
Natural substrates and products: gibberellin-insensitive dwarf 1/DELLA-mediated gibberellic acid signaling appeared after the divergence of vascular plants from the moss lineage
Inhibitors (-): gibberellin a4 (treatment causes down-regulation of gibberellin-insensitive dwarf 1, gibberellin A20 oxidase, and gibberellin 3beta-dioxygenase as well as degradation of DELLA1 protein)

Gallego-Giraldo, L.; Garcia-Martinez, J.L.; Moritz, T.; Lopez-Diaz, I. Flowering in tobacco needs gibberellins but is not promoted by the levels of active GA1 and GA4 in the apical shoot (2007), Plant Cell Physiol., 48, 615-625.
Organisms: Nicotiana tabacum
Natural substrates and products: floral transition in tobacco, in contrast to Arabidopsis, is not regulated by the levels of gibberellins GA1 and GA4 in apical shoot
Source tissue: shoot (the evolution of active gibberellin content in apical shoot agrees with the expression patterns of gibberellin metabolism genes, i.e. gibberellin 20-oxidase GA20ox1 and GA20ox3, as well as gibberellin 3beta-dioxygenase, and gibberellin 2-oxidase)

Gallego-Giraldo, L.; Ubeda-Tomas, S.; Gisbert, C.; Garcia-Martinez, J.L.; Moritz, T.; Lopez-Diaz, I. Gibberellin homeostasis in tobacco is regulated by gibberellin metabolism genes with different gibberellin sensitivity (2008), Plant Cell Physiol., 49, 679-690.
Organisms: Nicotiana tabacum
Inhibitors (-): gibberellin (the enzyme is negatively feedback regulated by high total active gibberellin levels)
Variants: overexpression of isoform GA3ox1 in Nicotiana tabacum induces slight variations in phenotype and active gibberelin GA1 levels, concomitantly with an increase in gibberellin GA8 levels and a conspicuous induction of gibberellin 2-oxidases. The enzyme is negatively feedback regulated by high gibberellin levels
Cloning: overexpression in Nicotiana tabacum

Dalmadi, A.; Kalo, P.; Jakab, J.; Saskoi, A.; Petrovics, T.; Deak, G.; Kiss, G.B. Dwarf plants of diploid Medicago sativa carry a mutation in the gibberellin 3-beta-hydroxylase gene (2008), Plant Cell Rep., 27, 1271-1279.
Organisms: Medicago sativa
Protein: A9P5X4
Variants: G126D (amino acid change responsible for dwarf phenotype. Exogenously added gibberellic acid restores normal growth)
Names used: DWF1

Kim, S.G.; Lee, A.K.; Yoon, H.K.; Park, C.M. A membrane-bound NAC transcription factor NTL8 regulates gibberellic acid-mediated salt signaling in Arabidopsis seed germination (2008), Plant J., 55, 77-88.
Organisms: Arabidopsis thaliana
Protein: variety Columbia (Col-0), transgenic 35S:8deltaC (overexpressing active NTL8) and ntl8-1 (lacking NTL8) mutants, aba3-1 (deficient in stress hormone abscisic acid - ABA) mutant
Natural substrates and products: gibberellin 20 + 2-oxoglutarate + O2 -> gibberellin 1 + succinate + CO2; gibberellin 3-oxidase expression in cold-imbimbed seeds is significantly lower in the dark than in white light, 22°C
Metals and ions: 150 mM NaCl represses the gibberellin 3-oxidase 1 gene in the wild-type and in the NTL8-deficient mutant (NTL8 acts downstream of the gibberellin biosynthesis), repression is present but less significant in aba3-1 mutant, deficient in the stress hormone abscisic acid (independent pathway dominates), expression of GA3ox1 is recovered after a longer incubation in NaCl and leads to germination
Variants: transgenic plants overexpressing an active NTL8 form and T-DNA insertional ntl8-1 mutant, under standard conditions, germinate with the same rate, under high salinity stress (150 mM NaCl) the germination of the NTL8 overexpressing mutant is considerably reduced while the NTL8-deficient mutant is less sensitive, independent of absiasic acid (ABA), NTL8-deficient mutant is not impaired by gibberellin biosynthetic inhibitor paclabutrazol (PAC), gibberellin downregulates NTL8 lowering its threshold for germination
Cloning: for the NTL8 complementation test, a sequence containing the NTL8 gene with its promoter is subcloned into pKGWFS7 Gateway vector, for histochemical staining an NTL8 promoter region is transcriptionally fused to the GUS-coding sequence, the fusion product transformed into Arabidopsis
Purification: transgenic plants are ground in liquid nitrogen, total cellular extracts suspended in 1X SDS-PAGE sample loading buffer
Names used: GA3 oxidase 1; GA3ox1; gibberellin 3 oxidase 1

Urakami, E.; Yamaguchi, I.; Asami, T.; Conrad, U.; Suzuki, Y. Immunomodulation of gibberellin biosynthesis using an anti-precursor gibberellin antibody confers gibberellin-deficient phenotypes (2008), Planta, 228, 863-873.
Organisms: Arabidopsis thaliana
Source tissue: epidermal cell; rosette
Variants: transgenic plant lines with green fluorescence protein-anti gibberellin24 antibody fusion construct (GFP-scFv), called A24-1, 2, and 3, up-regulation in the transgenic plant line A24-2 enhances biosynthesis of gibberellin 24 which accumulates compared to wild-type. GFP-scFv reduces rosette leaf development, delays flower induction, reduces stem elongation of main culm, especially in the early stage of inflorescence growth, later stem elongation of the main culm and lateral shoot elongation is much less affected
Cloning: the anti gibberellin 24 single monoclonal antibody gene (anti-GA24 scFv) is PCR-amplified with plasmid pH1L24B and introduced into the binary vector pBI-ER-D, transferred into Agrobacterium tumefaciens strain LBA4404 to transform Arabidospsis thaliana, the antibody is fused with the green fluorescence protein (GFP), a c-myc epitope tag and KDEL ER-retention signal
Purification: rosette leaves are frozen in liquid nitrogen and ground to a fine powder, protein extracted with 50 mM Tris-HCl, pH 8.0, containing 200 mM NaCl, 5 mM EDTA, 0.1% Tween 20 and a proteinase inhibitor mixture, SDS-PAGE
Names used: AtGA3ox1; GA3 oxidase; gibberellin 3 oxidase

Kim, W.C.; Rhee, I.K. Functional mechanism of plant growth retardation by Bacillus subtilis IJ-31 and its allelochemicals (2012), J. Microbiol. Biotechnol., 22, 1375-1380.
Organisms: Arabidopsis thaliana, Arabidopsis thaliana Col-0, Capsicum annuum
Protein: GA3OX1 (Q39103) (gene GA4) [Arabidopsis thaliana, Arabidopsis thaliana Col-0]; gene GA4 [Capsicum annuum]
Natural substrates and products: gibberellin a20 + 2-oxoglutarate + O2 -> gibberellin a1 + succinate + CO2 [Capsicum annuum]; gibberellin a9 + 2-oxoglutarate + O2 -> gibberellin a4 + succinate + CO2 [Capsicum annuum]
Substrates and products: gibberellin a9 + 2-oxoglutarate + O2 -> gibberellin a4 + succinate + CO2 [Arabidopsis thaliana, Arabidopsis thaliana Col-0]
Metals and ions: Fe2+ (required) [Capsicum annuum, Arabidopsis thaliana]
Activators (+): ascorbate (required) [Capsicum annuum, Arabidopsis thaliana]
Inhibitors (-): Hydrocinnamic acid [Arabidopsis thaliana, Capsicum annuum]; indole acetic acid [Arabidopsis thaliana, Capsicum annuum]; indole propionic acid [Arabidopsis thaliana, Capsicum annuum]; the enzyme is inhibited by Bacillus subtilis strain IJ-31 and hydrocinnamic acid, which is one of the allelochemicals produced by Bacillus subtilis strain IJ-31 [Arabidopsis thaliana, Capsicum annuum]
Function: malfunction (enzyme inhibition results in growth retardation, phenotype, overview) [Capsicum annuum]; treatment with either Bacillus subtilis strain IJ-31 culture extract or its allelochemicals, like hydrocinnamic acid, results in significant down-regulation of XTR9 gene expression, encoding xyloglucan endotransglucosylase/hydrolase protein 14, which is involved in plant cell elongation by cleavage of loadbearing cross-links between cellulose microfibrils, leading to wall-loosening and enabling elongation to occur, in Arabidopsis thaliana, as well as inhibition of gibberellin 3beta-hydroxxylase [Arabidopsis thaliana]; treatment with either Bacillus subtilis strain IJ-31 culture extract or its allelochemicals, like hydrocinnamic acid, results in significant inhibition of gibberellin 3beta-hydroxxylase and growth inhibition of seedlings, phenotype, overview [Capsicum annuum]
Source tissue: fruit [Capsicum annuum]; root [Arabidopsis thaliana]; seedling [Arabidopsis thaliana]
pH optimum: 7 (assay at) [Capsicum annuum, Arabidopsis thaliana]
Temperature optimum: 30 °C (assay at) [Capsicum annuum, Arabidopsis thaliana]
Cloning: gene GA4, expression as maltose-binding protein-fusion protein in Escherichia coli [Arabidopsis thaliana]
Purification: recombinant maltose-binding protein-fused enzyme from Escherichia coli by amylose affinity chromatography [Arabidopsis thaliana]
Names used: GA 3beta-hydroxylase [Capsicum annuum, Arabidopsis thaliana]; gibberellin 3-beta-dioxygenase 1 (UniProt) [Capsicum annuum, Arabidopsis thaliana]

Nett, R.S.; Contreras, T.; Peters, R.J. Characterization of CYP115 as a gibberellin 3-oxidase indicates that certain Rhizobia can produce bioactive gibberellin A4 (2017), ACS Chem. Biol., 12, 912-917 .
Organisms: Mesorhizobium loti, Mesorhizobium loti CJ3sym, Mesorhizobium loti MAFF303099, Mesorhizobium loti R7A, Mesorhizobium loti R88b, Mesorhizobium loti USDA3471, Mesorhizobium sp., Mesorhizobium sp. AA22, Mesorhizobium sp. SEMIA 3007, Mesorhizobium sp. STM4661, Mesorhizobium sp. WSM2561, Mesorhizobium sp. WSM3626, Rhizobium mongolense, Rhizobium mongolense USDA1844, Sinorhizobium arboris, Sinorhizobium arboris LMG 14919, Sinorhizobium medicae, Sinorhizobium medicae WSM1369, Sinorhizobium meliloti, Sinorhizobium meliloti WSM4191, Sinorhizobium terangae, Sinorhizobium terangae WSM1721, Mesorhizobium loti NZP2014, Mesorhizobium loti NZP2042, Mesorhizobium loti Tono, Rhizobium favelukesii, Rhizobium favelukesii OR191, Sinorhizobium fredii, Sinorhizobium fredii CCBAU83666 AJQR
Protein: A0A1A5QSE9, A0A1B4YT28 [Mesorhizobium loti]; A0A1A5QSE9 [Mesorhizobium loti NZP2014, Mesorhizobium loti NZP2042]; A0A1B4YT28 [Mesorhizobium loti Tono]; LPU83_pLPU83b_0447 (W6RGX9) [Rhizobium favelukesii, Rhizobium favelukesii OR191, Sinorhizobium fredii, Sinorhizobium fredii CCBAU83666 AJQR]
Natural substrates and products: gibberellin 9 + 2-oxoglutarate + O2 -> gibberellin 4 + succinate + CO2 (the enzyme is involved in the biosynthesis of gibberellin phytohormones) [Sinorhizobium meliloti, Mesorhizobium loti, Sinorhizobium terangae, Mesorhizobium sp., Sinorhizobium medicae, Rhizobium favelukesii, Sinorhizobium fredii, Mesorhizobium sp. WSM3626, Rhizobium mongolense, Sinorhizobium arboris, Mesorhizobium loti Tono, Rhizobium mongolense USDA1844, Mesorhizobium loti NZP2014, Mesorhizobium sp. WSM2561, Mesorhizobium sp. SEMIA 3007, Sinorhizobium arboris LMG 14919, Mesorhizobium loti NZP2042, Mesorhizobium loti MAFF303099, Sinorhizobium fredii CCBAU83666 AJQR, Mesorhizobium loti USDA3471, Mesorhizobium loti R88b, Mesorhizobium loti CJ3sym, Mesorhizobium sp. AA22, Sinorhizobium meliloti WSM4191, Sinorhizobium medicae WSM1369, Sinorhizobium terangae WSM1721, Mesorhizobium loti R7A, Mesorhizobium sp. STM4661, Rhizobium favelukesii OR191]
Substrates and products: gibberellin 9 + 2-oxoglutarate + O2 -> gibberellin 4 + succinate + CO2 [Sinorhizobium meliloti, Mesorhizobium loti, Sinorhizobium terangae, Mesorhizobium sp., Sinorhizobium medicae, Rhizobium favelukesii, Sinorhizobium fredii, Mesorhizobium sp. WSM3626, Rhizobium mongolense, Sinorhizobium arboris, Mesorhizobium loti Tono, Rhizobium mongolense USDA1844, Mesorhizobium loti NZP2014, Mesorhizobium sp. WSM2561, Mesorhizobium sp. SEMIA 3007, Sinorhizobium arboris LMG 14919, Mesorhizobium loti NZP2042, Mesorhizobium loti MAFF303099, Sinorhizobium fredii CCBAU83666 AJQR, Mesorhizobium loti USDA3471, Mesorhizobium loti R88b, Mesorhizobium loti CJ3sym, Mesorhizobium sp. AA22, Sinorhizobium meliloti WSM4191, Sinorhizobium medicae WSM1369, Sinorhizobium terangae WSM1721, Mesorhizobium loti R7A, Mesorhizobium sp. STM4661, Rhizobium favelukesii OR191]
Function: physiological function (the enzyme is involved in the biosynthesis of gibberellin phytohormones) [Sinorhizobium meliloti, Mesorhizobium loti, Sinorhizobium terangae, Mesorhizobium sp., Sinorhizobium medicae, Rhizobium favelukesii, Sinorhizobium fredii, Mesorhizobium sp. WSM3626, Rhizobium mongolense, Sinorhizobium arboris]
Cloning: heterologously expressed in Sinorhizobium melilot 1021 [Sinorhizobium meliloti, Mesorhizobium loti]
Names used: CYP115 [Sinorhizobium meliloti, Mesorhizobium loti, Sinorhizobium terangae, Mesorhizobium sp., Sinorhizobium medicae, Rhizobium favelukesii, Sinorhizobium fredii, Mesorhizobium sp. WSM3626, Rhizobium mongolense, Sinorhizobium arboris]; GA 3-oxidase [Sinorhizobium meliloti, Mesorhizobium loti, Sinorhizobium terangae, Mesorhizobium sp., Sinorhizobium medicae, Rhizobium favelukesii, Sinorhizobium fredii, Mesorhizobium sp. WSM3626, Rhizobium mongolense, Sinorhizobium arboris]; GA3ox [Sinorhizobium meliloti, Mesorhizobium loti, Sinorhizobium terangae, Mesorhizobium sp., Sinorhizobium medicae, Rhizobium favelukesii, Sinorhizobium fredii, Mesorhizobium sp. WSM3626, Rhizobium mongolense, Sinorhizobium arboris]; gibberellin 3-oxidase [Sinorhizobium meliloti, Mesorhizobium loti, Sinorhizobium terangae, Mesorhizobium sp., Sinorhizobium medicae, Rhizobium favelukesii, Sinorhizobium fredii, Mesorhizobium sp. WSM3626, Rhizobium mongolense, Sinorhizobium arboris]

Otani, M.; Meguro, S.; Gondaira, H.; Hayashi, M.; Saito, M.; Han, D.; Nakano, M.; Mori, S.; Li, T.; Niki, T.; Nishijima, T.; Koshioka, M. Overexpression of the gibberellin 20-oxidase or gibberellin 3-oxidase gene from Torenia fournieri affecting plant morphology in transgenic Tricyrtis sp. (2014), Acta Hortic., 1025, 23-30 .
Organisms: Torenia fournieri
Protein: TfGA3ox1 (E7FLV1)
Cloning: transgenic plants of the liliaceous ornamental Tricyrtis sp. Shinonome overexpressing the GA20ox or GA3ox gene from Torenia fournieri (TfGA20ox2 and TfGA3ox1) aree produced. After 3 years of cultivation, 4 and 2 independent transgenic plants containing TfGA20ox2 and TfGA3ox1, respectively, are subjected to morphological characterization at the flowering stage. Because GA20ox and GA3ox catalyze the last step in the formation of bioactive gibberellins, overexpression of TfGA20ox2 or TfGA3ox1 is initially expected to induce a gibberellin-overproduction phenotype in transgenic plants, such as internode elongation. However, on the contrary, all the transgenic plants exhibit reduced plant height, reduced internode length and reduced stem diameter compared with the control, non-transgenic plants, irrespective of the kind of transgene. In addition, all the transgenic plants have slender leaves and narrow flower tepals. Exogenous treatment of transgenic plants with gibberellic acid and a GA biosynthesis inhibitor, uniconazol, result in increased and decreased plant height, respectively
Names used: GA 3-oxidase; GA 3ox; TfGA3ox1